Dichlorvos
Frankliniella occidentalis, Comparative Toxicogenomics Database, MeSH D004006

Dichlorvos results in decreased activity of protein:
- ACHE (PMID 10826201)
